UDP-N-acetyl-alpha-D-glucosamine biosynthesis in Granulibacter bethesdensis (strain ATCC BAA-1260 / CGDNIH1)

Class: Nucleotide-sugar biosynthesis

Sub-pathway: N-acetyl-alpha-D-glucosamine 1-phosphate from alpha-D-glucosamine 6-phosphate (route II)
Step 2 of 2: Bifunctional protein GlmU, gene glmU (GbCGDNIH1_1239), UniProt Q0BSR5, EC 2.7.7.23, 2.3.1.157
  alpha-D-glucosamine 1-phosphate + acetyl-CoA = N-acetyl-alpha-D-glucosamine 1-phosphate + CoA + H(+) [RHEA:13725]
  N-acetyl-alpha-D-glucosamine 1-phosphate + UTP + H(+) = UDP-N-acetyl-alpha-D-glucosamine + diphosphate [RHEA:13509]
  Cofactors: Mg(2+)
  Location: Cytoplasm
  Function: Catalyzes the last two sequential reactions in the de novo biosynthetic pathway for UDP-N-acetylglucosamine (UDP-GlcNAc). The C-terminal domain catalyzes the transfer of acetyl group from acetyl coenzyme A to glucosamine-1-phosphate (GlcN-1-P) to produce N-acetylglucosamine-1-phosphate (GlcNAc-1-P), which is converted into UDP-GlcNAc by the transfer of uridine 5-monophosphate (from uridine 5-triphosphate), a reaction catalyzed by the N-terminal domain.
  Evidence for the pathway: by sequence model

Sub-pathway: UDP-N-acetyl-alpha-D-glucosamine from N-acetyl-alpha-D-glucosamine 1-phosphate
Step 1 of 1: Bifunctional protein GlmU, gene glmU (GbCGDNIH1_1239), UniProt Q0BSR5, EC 2.7.7.23, 2.3.1.157
  alpha-D-glucosamine 1-phosphate + acetyl-CoA = N-acetyl-alpha-D-glucosamine 1-phosphate + CoA + H(+) [RHEA:13725]
  N-acetyl-alpha-D-glucosamine 1-phosphate + UTP + H(+) = UDP-N-acetyl-alpha-D-glucosamine + diphosphate [RHEA:13509]
  Cofactors: Mg(2+)
  Location: Cytoplasm
  Evidence for the pathway: by sequence model
